# MYEF2 protein (gene MYEF2, UniProt A6QQP0, BMDBP01690)

Organism: Bos taurus
Type: enzyme
General function: Involved in nucleic acid binding

## Associated metabolites
trans-Aconitic acid